L-arginine biosynthesis in Bartonella henselae (strain ATCC 49882 / DSM 28221 / CCUG 30454 / Houston 1) (Rochalimaea henselae)

Class: Amino-acid biosynthesis

Sub-pathway: L-ornithine and N-acetyl-L-glutamate from L-glutamate and N(2)-acetyl-L-ornithine (cyclic)
Step 1 of 1: Arginine biosynthesis bifunctional protein ArgJ, gene argJ (BH02010), UniProt Q6G5T6, EC 2.3.1.35, 2.3.1.1
  N(2)-acetyl-L-ornithine + L-glutamate = N-acetyl-L-glutamate + L-ornithine [RHEA:15349]
  L-glutamate + acetyl-CoA = N-acetyl-L-glutamate + CoA + H(+) [RHEA:24292]
  Location: Cytoplasm
  Evidence for the pathway: by sequence model

Sub-pathway: N(2)-acetyl-L-ornithine from L-glutamate
Step 1 of 4: Arginine biosynthesis bifunctional protein ArgJ, gene argJ (BH02010), UniProt Q6G5T6, EC 2.3.1.35, 2.3.1.1
  N(2)-acetyl-L-ornithine + L-glutamate = N-acetyl-L-glutamate + L-ornithine [RHEA:15349]
  L-glutamate + acetyl-CoA = N-acetyl-L-glutamate + CoA + H(+) [RHEA:24292]
  Location: Cytoplasm
  Evidence for the pathway: by sequence model
Step 2 of 4: Acetylglutamate kinase, gene argB (BH00690), UniProt Q6G552, EC 2.7.2.8
  N-acetyl-L-glutamate + ATP = N-acetyl-L-glutamyl 5-phosphate + ADP [RHEA:14629]
  Location: Cytoplasm
  Function: Catalyzes the ATP-dependent phosphorylation of N-acetyl-L-glutamate.
  Evidence for the pathway: by sequence model

Sub-pathway: carbamoyl phosphate from bicarbonate
Step 1 of 1: Carbamoyl phosphate synthase small chain, gene carA (BH11590), UniProt Q6G5M0, EC 6.3.5.5
  hydrogencarbonate + L-glutamine + 2 ATP + H2O = carbamoyl phosphate + L-glutamate + 2 ADP + phosphate + 2 H(+) [RHEA:18633]
  L-glutamine + H2O = L-glutamate + NH4(+) [RHEA:15889]
  Evidence for the pathway: by sequence model
